Platinum
Homo sapiens, Comparative Toxicogenomics Database, MeSH D010984

Platinum results in increased expression of mRNA:
- MT1X, MT2A, MT3 (PMID 28465190)

Platinum analog affects the activity of protein:
- MAPK1, MAPK3 (PMID 21107699)

Platinum analog results in increased expression of mRNA:
- CXCL8 (PMID 23724284)

Platinum results in increased expression of protein:
- MT3 (PMID 28465190)

Interactions in context:
- ABCC2 protein results in decreased susceptibility to Platinum (PMID 15688364)
- ANXA4 protein results in decreased abundance of Platinum (PMID 24150977)
- [Gold analog co-treated with Platinum] results in increased expression of BAX mRNA (PMID 25846798)
- [Gold analog co-treated with Platinum] results in decreased expression of BCL2 mRNA (PMID 25846798)
- [Gold analog co-treated with Platinum] results in increased activity of CASP3 protein (PMID 25846798)
- [Gold analog co-treated with Platinum] results in increased expression of CASP3 mRNA (PMID 25846798)
- [Gold analog co-treated with Platinum] results in increased activity of CASP9 protein (PMID 25846798)
- [Gold analog co-treated with Platinum] results in increased expression of CASP9 mRNA (PMID 25846798)
- Platinum analog results in increased phosphorylation of and results in increased activity of CHEK1 protein (PMID 21107699)
- Platinum analog results in increased phosphorylation of and results in increased activity of CHEK2 protein (PMID 21107699)
- ERCC1 protein affects the susceptibility to Platinum (PMID 15788669)
- GGH gene polymorphism affects the susceptibility to Platinum (PMID 18851872)
- [Acridine Orange binds to Platinum] which results in increased expression of GSTP1 mRNA (PMID 16814760)
- GSTP1 protein affects the susceptibility to Platinum (PMID 15788669)
- Cisplatin promotes the reaction [Platinum binds to PARP1 protein] (PMID 21370912)
- [pyrrolidine analog binds to Platinum binds to Diclofenac] which results in decreased activity of PON1 protein (PMID 29512227)
- [pyrrolidine analog binds to Platinum binds to Mefenamic Acid] which results in decreased activity of PON1 protein (PMID 29512227)
- PTGS2 protein results in decreased susceptibility to Platinum (PMID 16831230)
- PTGS2 protein results in decreased susceptibility to [Platinum co-treated with Paclitaxel] (PMID 16831230)
- [Bortezomib results in decreased degradation of SLC31A1 protein] which results in increased uptake of Platinum (PMID 24209693)
- SLC31A1 affects the susceptibility to Platinum (PMID 21570711)
- SLC31A1 protein results in increased uptake of Platinum (PMID 22491798)
- Trientine promotes the reaction [SLC31A1 protein results in increased uptake of Platinum] (PMID 22491798)
- XRCC1 gene polymorphism affects the susceptibility to Platinum (PMID 18851872)

Effects on cell and tissue processes:
- Acetylcysteine inhibits the reaction [[Gold analog co-treated with Platinum] results in decreased cell population proliferation], in MCF-7 Cells (PMID 25846798)
- [Gold analog co-treated with Platinum] results in decreased cell population proliferation, in MCF-7 Cells (PMID 25846798)
- [Gold analog co-treated with Platinum] results in increased negative regulation of mitotic cell cycle, in MCF-7 Cells (PMID 25846798)
- Platinum results in increased positive regulation of cell death, in Prostate, Cell Line, Transformed (PMID 28465190)
- Platinum results in increased positive regulation of cell death, in Keratinocytes, Cell Line, Transformed (PMID 28465190)
- Platinum results in increased positive regulation of cell death, in Prostate, Cell Line, Tumor (PMID 28465190)
- Platinum results in increased positive regulation of cell death, in Mammary Glands, Human, Cell Line, Tumor (PMID 28465190)
- Platinum results in increased positive regulation of cell death, in Neural Stem Cells, Cell Line, Tumor (PMID 28465190)
- Platinum results in decreased positive regulation of cell migration, in Prostate, Cell Line, Tumor (PMID 28465190)
- Platinum results in decreased positive regulation of cell migration, in Mammary Glands, Human, Cell Line, Tumor (PMID 28465190)
- Platinum results in decreased positive regulation of cell migration, in Neural Stem Cells, Cell Line, Tumor (PMID 28465190)
- Platinum results in increased positive regulation of reactive oxygen species biosynthetic process, in Mammary Glands, Human, Cell Line, Tumor (PMID 28465190)
- Platinum results in increased positive regulation of reactive oxygen species biosynthetic process, in Neural Stem Cells, Cell Line, Tumor (PMID 28465190)
- Platinum results in increased positive regulation of reactive oxygen species biosynthetic process, in Prostate, Cell Line, Tumor (PMID 28465190)
- Acetylcysteine inhibits the reaction [[Gold analog co-treated with Platinum] results in increased reactive oxygen species metabolic process], in MCF-7 Cells (PMID 25846798)
- [Gold analog co-treated with Platinum] results in increased reactive oxygen species metabolic process, in MCF-7 Cells (PMID 25846798)
- [Gold analog co-treated with Platinum] affects regulation of mitochondrial membrane potential, in MCF-7 Cells (PMID 25846798)
